A compound

## Reactions
* 2 this compound + 4 S-Adenosyl-L-methionine + 2 Reduced acceptor <=> Glycerol dibiphytanyl glycerol tetraether phospholipid + 4 L-Methionine + 4 5'-Deoxyadenosine + 2 Acceptor (R13130, EC 1.21.98.5)
* this compound + 2 S-Adenosyl-L-methionine + Reduced acceptor <=> Macrocyclic archaeol phospholipid + 2 L-Methionine + 2 5'-Deoxyadenosine + Acceptor (R13131, EC 1.21.98.5)

The compound described above: 2,3-Bis-(O-phytanyl)-sn-glycero-phospholipid
KEGG compound C22634
Also called: Archaeol phospholipid
